Data on one enzyme class from the literature (BRENDA)
Reaction: UDP-alpha-D-galactose + galactogen = UDP + (1->6)-beta-D-galactosylgalactogen
Natural substrates and products in Helix pomatia: UDPgalactose + galactogen -> UDP + 1,6-beta-D-galactosylgalactogen (biosynthesis of galactogen) [Goudsmit 1989]
Substrates and products in Helix pomatia: UDP-D-galactose + arabinogalactan -> UDP + 1,6-beta-D-galactosylarabinogalactan (arabinogalactan from larch wood, 22% as effective as galactogen from Helix pomatia) [Goudsmit 1989]; UDP-D-galactose + galactan -> UDP + 1,6-beta-D-galactosylgalactan (galactan from bovine lung 64% as effective as galactogen from Helix pomatia) [Goudsmit 1989]; UDP-D-galactose + galactogen -> UDP + 1,6-beta-D-galactosylgalactogen (galactogen from Helix pomatia best acceptor, galactogen from Lymnaea stagnalis, 22% as effective as galactogen from Helix pomatia) [Goudsmit 1989]
Metals and ions in Helix pomatia: MgCl2 (10 mM, 30% stimulation) [Goudsmit 1989]
KM in Helix pomatia: 0.36 mM for UDP-D-galactose [Goudsmit 1989]
Specific activity in Helix pomatia: 3.466 µmol/min/mg [Goudsmit 1989]
Localisation in Helix pomatia: membrane (endomembrane-associated, probably in Golgi complex) [Goudsmit 1989]
Source tissue in Helix pomatia: albumen gland [Goudsmit 1989]
Subunits in Helix pomatia: x * 70000, SDS-PAGE [Goudsmit 1989]
Molecular weight in Helix pomatia: 70000 Da (x * 70000, SDS-PAGE) [Goudsmit 1989]; 600000 Da (greater than 600000 Da, gel filtration) [Goudsmit 1989]
pH optimum in Helix pomatia: 6.8-7.5 [Goudsmit 1989]
Storage in Helix pomatia: -80°C, crude homogenate, 6 months [Goudsmit 1989]; 0°C, 24 h, 50% loss of activity [Goudsmit 1989]; 4°C, purified enzyme, stable for 1 week [Goudsmit 1989]
Purification in Helix pomatia: partial [Goudsmit 1989]

Enzyme: EC 2.4.1.205: galactogen 6beta-galactosyltransferase.
Class: Transferases > Glycosyltransferases > Hexosyltransferases
Synonyms: 1,6-D-galactosyltransferase, beta-(1-6)-D-galactosyltransferase, galactosyltransferase, uridine diphosphogalactose-galactogen, UDPgalactose:galactogen beta-1,6-D-galactosyltransferase
Protein in Helix pomatia: studied in [Goudsmit 1989]

References:
[Goudsmit 1989] Goudsmit, E.M.; Ketchum, P.A.; Grossens, M.K.; Blake, D.A. Biosynthesis of galactogen: identification of a beta-(1->6)-D-galactosyltransferase in Helix pomatia albumen glands (1989), Biochim. Biophys. Acta, 992, 289-297.